A biochemical reaction

[Equation]
(-)-3-exo-Hydroxycamphor + NAD+ <=> (-)-Bornane-2,5-dione + NADH + H+

[Compounds]
  NAD+ (C00003, C21H28N7O14P2)
  NADH (C00004, C21H29N7O14P2)
  H+ (C00080, H)
  (-)-Bornane-2,5-dione (C21929, C10H14O2)
  (-)-3-exo-Hydroxycamphor (C22610)

[Substrate-product pairs]
  (-)-Bornane-2,5-dione / (-)-3-exo-Hydroxycamphor (RC00154)

[Pathways]
  Pinene, camphor and geraniol degradation (map00907)
  Microbial metabolism in diverse environments (map01120)

Name of this reaction: 3-exo-hydroxycamphor:NAD+ oxidoreductase
KEGG reaction R13093

[Enzymes]
  5-exo-hydroxycamphor dehydrogenase (EC 1.1.1.327)

[Orthologs]
  5-exo-hydroxycamphor dehydrogenase (camD, K19649)
